CTP biosynthesis via de novo pathway in Moorella thermoacetica (strain ATCC 39073 / JCM 9320)

Class: Pyrimidine metabolism

Sub-pathway: UDP from UMP (UMPK route)
Step 1 of 1: Uridylate kinase, gene pyrH (Moth_1034), UniProt Q2RJP1, EC 2.7.4.22
  UMP + ATP = UDP + ADP [RHEA:24400]
  Regulation: Allosterically activated by GTP. Inhibited by UTP.
  Location: Cytoplasm
  Evidence for the pathway: by sequence model

Sub-pathway: CTP from UDP
Step 2 of 2: CTP synthase, gene pyrG (Moth_2409), UniProt Q2RFU8, EC 6.3.4.2
  UTP + L-glutamine + ATP + H2O = CTP + L-glutamate + ADP + phosphate + 2 H(+) [RHEA:26426]
  L-glutamine + H2O = L-glutamate + NH4(+) [RHEA:15889]
  UTP + NH4(+) + ATP = CTP + ADP + phosphate + 2 H(+) [RHEA:16597]
  Regulation: Allosterically activated by GTP, when glutamine is the substrate; GTP has no effect on the reaction when ammonia is the substrate. The allosteric effector GTP functions by stabilizing the protein conformation that binds the tetrahedral intermediate(s) formed during glutamine hydrolysis. Inhibited by the product CTP, via allosteric rather than competitive inhibition.
  Evidence for the pathway: by sequence model
